all-trans-Decaprenyl diphosphate (cpd19241) in ModelSEED biochemistry

formula C50H82O7P2, charge -2, mass 858.0; SMILES CC(C)=CCC/C(C)=C/CC/C(C)=C/CC/C(C)=C/CC/C(C)=C/CC/C(C)=C/CC/C(C)=C/CC/C(C)=C/CC/C(C)=C/CC/C(C)=C/COP(=O)([O-])OP(=O)([O-])O; InChIKey FSCYHDCTHRVSKN-CMVHWAPMSA-L

Synonyms: (2E,6E,10E,14E,18E,22E,26E,30E,34E)-3,7,11,15,19,23,27,31,35,39-decamethyltetraconta-2,6,10,14,18,22,26,30,34,38-decaen-1-yl diphosphate; all trans Decaprenyl diphosphate

KEGG C17432; MetaCyc CPD-9610; ChEBI 60721; BiGG decdp

Formed in:
- H2O [inside] + ATP [inside] + all-trans-Decaprenyl diphosphate [inside] => ADP [inside] + Phosphate [inside] + H+ [inside] + all-trans-Decaprenyl diphosphate [outside] (rxn37985, EC 3.6.3.1)
- Isopentenyldiphosphate + Solanesyl diphosphate => PPi + all-trans-Decaprenyl diphosphate (rxn38904, EC 2.5.1.-)
- 7 Isopentenyldiphosphate + Farnesyldiphosphate => 7 PPi + all-trans-Decaprenyl diphosphate (rxn39932, EC 2.5.1.91)
Consumed in:
- H+ + 1-4-Dihydroxy-2-naphthoate + all-trans-Decaprenyl diphosphate => CO2 + PPi + DMKH2-10 (rxn21346, EC 2.5.1.74)
- 4-Hydroxybenzoate + all-trans-Decaprenyl diphosphate => PPi + 3-decaprenyl-4-hydroxybenzoate (rxn21734, EC 2.5.1.39)
- Isopentenyldiphosphate + all-trans-Decaprenyl diphosphate => PPi + Bactoprenyl diphosphate (rxn30322)
- Isopentenyldiphosphate + all-trans-Decaprenyl diphosphate => PPi + all-trans-undecaprenyl diphosphate (rxn30652)